MNXR136632: phosphatidylglycerophosphatase

Reaction: lysophosphatidylglycerol + phosphate = lysophosphatidylglycerol 1-phosphate + H2O
Not balanced or not checked.
Compounds:
- lysophosphatidylglycerol (MNXM12150; chebi:90454), C6H13O8P*2, charge 0, SMILES [*]OC[C@H](COP(=O)(O)OCC(O)CO)O[*]
- phosphate (MNXM9; chebi:43474), HO4P, charge -2, SMILES [H]OP(=O)([O-])[O-]
- lysophosphatidylglycerol 1-phosphate (MNXM12151; seedM:cpd16220)
- H2O (WATER; mnx:WATER), H2O, charge 0, SMILES [H]O[H]

The same reaction in each source database:
- ModelSEED rxn11354 (phosphatidylglycerophosphatase; rll_606): H2O + lysophosphatidylglycerol 1-phosphate = Phosphate + lysophosphatidylglycerol
